Caption: A simplified scheme showing the biosynthetic pathway from phenylalanine to astringent taste compounds in leaves of tea plants. 3GlcT, flavonol 3-O-glucosyltransferase; 3GalT, flavonol 3-O-galactosyltransferase; R=H, epicatechin gallate (ECG); R=OH, epigallocatechin gallate (EGCG); R1=H, R2=H, kaempferol/kaempferol 3-O-glucoside/kaempferol 3-O-galactoside; R1=H, R2=OH, quercetin/quercetin 3-O-glucoside/quercetin 3-O-galactoside; R1=OH, R2=OH, myricetin/myricetin 3-O-glucoside/myricetin 3-O-galactoside.
Paper: Identification of UDP-glycosyltransferases involved in the biosynthesis of astringent taste compounds in tea (Camellia sinensis). Lilan Cui, et al. J Exp Bot. 2016 Apr;67(8):2285-2297. PMC4809296, Fig. 1
Pathway figure: A simplified scheme showing the biosynthetic pathway from phenylalanine to astringent taste compounds in leaves of tea plants
